Left side:
- L-tryptophan [L-tryptophan zwitterion]: CHEBI:57912; formula C11H12N2O2, charge 0; SMILES [NH3+][C@@H](Cc1c[nH]c2ccccc12)C(=O)[O-]
- malonyl-CoA [malonyl-CoA(5−)]: CHEBI:57384; formula C24H33N7O19P3S, charge -5; SMILES CC(C)(COP(=O)([O-])OP(=O)([O-])OC[C@H]1O[C@@H](n2cnc3c(N)ncnc32)[C@H](O)[C@@H]1OP(=O)([O-])[O-])[C@@H](O)C(=O)NCCC(=O)NCCSC(=O)CC(=O)[O-]
- acetyl-CoA [acetyl-CoA(4−)]: CHEBI:57288; formula C23H34N7O17P3S, charge -4; SMILES CC(=O)SCCNC(=O)CCNC(=O)[C@H](O)C(C)(C)COP(=O)([O-])OP(=O)([O-])OC[C@H]1O[C@@H](n2cnc3c(N)ncnc32)[C@H](O)[C@@H]1OP(=O)([O-])[O-]
Right side:
- cyclo-acetoacetyl-L-tryptophan [cyclo-acetoacetyl-L-tryptophan(1−)]: CHEBI:167552; formula C15H13N2O3, charge -1; SMILES C/C([O-])=C1/C(=O)N[C@@H](Cc2c[nH]c3ccccc23)C1=O
- CO2 [carbon dioxide]: CHEBI:16526; formula CO2, charge 0; SMILES O=C=O
- H2O [water]: CHEBI:15377; formula H2O, charge 0; SMILES O
- 2 x CoA [coenzyme A(4−)]: CHEBI:57287; formula C21H32N7O16P3S, charge -4; SMILES CC(C)(COP(=O)([O-])OP(=O)([O-])OC[C@H]1O[C@@H](n2cnc3c(N)ncnc32)[C@H](O)[C@@H]1OP(=O)([O-])[O-])[C@@H](O)C(=O)NCCC(=O)NCCS
Reaction SMILES (left to right): [NH3+][C@@H](CC1=CNC2=C1C=CC=C2)C(=O)[O-].CC(C)(COP(=O)([O-])OP(=O)([O-])OC[C@H]1O[C@@H](N2C=NC3=C2N=CN=C3N)[C@H](O)[C@@H]1OP(=O)([O-])[O-])[C@@H](O)C(=O)NCCC(=O)NCCSC(=O)CC(=O)[O-].CC(=O)SCCNC(=O)CCNC(=O)[C@H](O)C(C)(C)COP(=O)([O-])OP(=O)([O-])OC[C@H]1O[C@@H](N2C=NC3=C2N=CN=C3N)[C@H](O)[C@@H]1OP(=O)([O-])[O-]>>[H][C@@]1(C/C2=C/NC3=C2C=CC=C3)NC(=O)/C(=C(/C)[O-])C1=O.O=C=O.CC(C)(COP(=O)([O-])OP(=O)([O-])OC[C@H]1O[C@@H](N2C=NC3=C2N=CN=C3N)[C@H](O)[C@@H]1OP(=O)([O-])[O-])[C@@H](O)C(=O)NCCC(=O)NCCS.CC(C)(COP(=O)([O-])OP(=O)([O-])OC[C@H]1O[C@@H](N2C=NC3=C2N=CN=C3N)[C@H](O)[C@@H]1OP(=O)([O-])[O-])[C@@H](O)C(=O)NCCC(=O)NCCS.[H]O[H]
Status: approved, chemically balanced.

Enzymes curated in Swiss-Prot (1 proteins, 1 organisms):
- Aspergillus oryzae (Yellow koji mold): cpaA, Cyclo-acetoacetyl-L-tryptophan synthase (B6F209; physiological direction left-to-right; experimental; PMID:19663400)

Literature: PMID:19663400

These participants make up RHEA:66900: L-tryptophan + malonyl-CoA + acetyl-CoA = cyclo-acetoacetyl-L-tryptophan + CO2 + 2 CoA + H2O
